Reaction: 16-Ketoestrone (MNXM1108129) + NADPH (MNXM738702) = 3,17alpha-Dihydroxy-1,3,5(10)-estratriene-16-one (MNXM166072) + NADP(+) (MNXM5)
Not balanced or not checked.
Compounds:
- 16-Ketoestrone (MNXM1108129; chebi:34166), C18H20O3, charge 0, SMILES C[C@]12CC[C@@H]3C4=CC=C(O)C=C4CC[C@H]3[C@@H]1CC(=O)C2=O
- NADPH (MNXM738702; chebi:57783), C21H26N7O17P3, charge -4, SMILES NC(=O)C1=CN([C@@H]2O[C@H](COP(=O)([O-])OP(=O)([O-])OC[C@H]3O[C@@H](N4C=NC5=C4N=CN=C5N)[C@H](OP(=O)([O-])[O-])[C@@H]3O)[C@@H](O)[C@H]2O)C=CC1
- 3,17alpha-Dihydroxy-1,3,5(10)-estratriene-16-one (MNXM166072; sabiorkM:28334)
- NADP(+) (MNXM5; chebi:58349), C21H25N7O17P3, charge -3, SMILES NC(=O)C1=CC=C[N+]([C@@H]2O[C@H](COP(=O)([O-])OP(=O)([O-])OC[C@H]3O[C@@H](N4C=NC5=C4N=CN=C5N)[C@H](OP(=O)([O-])[O-])[C@@H]3O)[C@@H](O)[C@H]2O)=C1

The same reaction in each source database:
- SABIO-RK: H+ + NADPH + 16-Ketoestrone = NADP+ + 3,17alpha-Dihydroxy-1,3,5(10)-estratriene-16-one

Names: 3(or 17)alpha-hydroxysteroid dehydrogenase
EC numbers: 1.1.1.209 (3(or 17)alpha-hydroxysteroid dehydrogenase)
Source identifiers: SABIO-RK 13075
MetaNetX MNXR131728
